# Suleparoid
KEGG drug D08536
Also called: Heparitin sulfate; Aremin (TN)

[Efficacy]
* Vascular protectant

[Class]
* Blood modifier agent
* DG01950  Antithrombotic agent
* DG01709  Heparin anticoagulant

[Classification]
* Drug groups > Blood modifier agent > DG01950  Antithrombotic agent > DG01709  Heparin anticoagulant

[Comment]
* Drug acting on the complex of varicose symptoms, Vascular protectant
* Same as: C00925

[Cross-references]
* CAS: 9050-30-0
* PubChem: 96025221
* NIKKAJI: J246.966I
